Spry regulation of FGF signaling

Organism: Homo sapiens
Source: Reactome R-HSA-1295596

Sprouty was initially characterized as a negative regulator of FGFR signaling in Drosophila. Human cells contain four genes encoding Sprouty proteins, of which Spry2 is the best studied and most widely expressed. Spry proteins modulate the duration and extent of signaling through the MAPK cascade after FGF stimulation, although the mechanism appears to depend on the particular biological context. Some studies have suggested that Sprouty binds to GRB2 and interferes with the recruitment of GRB2-SOS1 to the receptor, while others have shown that Sprouty interferes with the MAPK cascade at the level of RAF activation. In addition to modulating the MAPK pathway in response to FGF stimulation, Sprouty itself appears to be subject to complex post-translational modification that regulates its activity and stability.
Evidence (PubMed): 9458049, 19570949, 19690147, 16893902

Parent pathway: Negative regulation of FGFR1 signaling; Negative regulation of FGFR2 signaling; Negative regulation of FGFR3 signaling; Negative regulation of FGFR4 signaling

Steps in order:

Reaction 1: PPA2A dephosphorylates SPRY2
Reaction: PPA2A (A:C):S112/S115 p-SPRY2 -> PPA2A(A:C):SPRY2 + 2 Pi
Compartment: cytosol
Catalyst: PPA2A (A:C):S112/S115 p-SPRY2, protein serine/threonine phosphatase activity (EC 3.1.3.16)
In unstimulated cells, SPRY2 has been shown to be phosphorylated on multiple serine and threonine residues. In these cells, SPRY2 exists in a complex with the regulatory and catalytic subunits (A and C, respectively) of the serine/threonine phosphatase PP2A. After stimulation with FGF, the catalytic activity of PP2A increases and the phosphatase dephophorylates SPRY at serine 112 and serine 115. This is thought to promote changes in tertiary structure that promote GRB2 binding and phosphorylation of Y55 and Y227.
Where:
  PPA2A (A:C):S112/S115 p-SPRY2 = complex of p-S112,S115-SPRY2, PP2A (A:C)
  p-S112,S115-SPRY2: with O-phospho-L-serine at 112, O-phospho-L-serine at 115
  PP2A (A:C) = complex of PP2A (Calpha/Cbeta), PPP2R1A
  PP2A (Calpha/Cbeta) = any of PPP2CA, PPP2CB
  PPA2A(A:C):SPRY2 = complex of PP2A (A:C), SPRY2
Evidence (PubMed): 17255109
Leads to: step 2

Reaction 2: SPRY2 translocates to the plasma membrane
Reaction: PPA2A(A:C):SPRY2 [cytosol] -> PP2A(A:C):SPRY2 [plasma membrane]
SPRY2 translocates to the plasma membrane upon activation of cells with FGF, and translocation is required for the inhibition of growth factor-stimulated cell migration, proliferation and differentiation. Translocation may be mediated by interactions with PIP2 in the membrane, palmitoylation of the C-terminal region of SPRY2 and/or interactions with caveolin-1.
Where:
  PP2A(A:C):SPRY2 = complex of SPRY2, PP2A (A:C)
Evidence (PubMed): 11238463, 12391162, 11279012, 10887178
Leads to: step 3, step 9

Reaction 3: SRC phosphorylates SPRY2 on Y55 and Y227
Reaction: PP2A(A:C):SPRY2 [plasma membrane] + 2 ATP [cytosol] -> PP2A(A:C):Y55/Y227-pSPRY2 [plasma membrane] + 2 ADP [cytosol]
Catalyst: SRC-1 [plasma membrane], protein tyrosine kinase activity (active unit: SRC-1) (EC 2.7.10.2)
Inhibited by: PP2A(A:C):S112/S121-pSPRY2 [plasma membrane] (active unit: p-S112,S121-SPRY2)
Sprouty 2 protein is phosphorylated on tyrosine residue 55. The ability of SRC kinase to catalyze this reaction has been demonstrated with purified proteins in vitro (Li et al. 2004) and in cultured cells with studies of the effects of SRC-family pharmacological inhibitors and of dominant-negative mutant SRC proteins (Rubin et al, 2005). SRC kinase also phosphorylates numerous tyrosine residues in the C terminal region of SPRY2 including Y227, in response to FGF but not EGF stimulation (Rubin et al, 2005; Fong et al, 2003). SRC-mediated phosphorylation of SPRY2 at Y55 is negatively regulated by MNK1-dependent serine phosphorylation of SPRY2. MNK1-mediated SPRY2 phosphorylation stabilizes SPRY2 by antagonizing tyrosine phosphorylation and CBL binding, thus limiting ubiquitin-mediated degradation (Da Silva et al, 2006).
Where:
  PP2A(A:C):Y55/Y227-pSPRY2 = complex of PP2A (A:C), p-Y55,Y227-SPRY2
  p-Y55,Y227-SPRY2: with O4'-phospho-L-tyrosine at 55, O4'-phospho-L-tyrosine at 227
  PP2A(A:C):S112/S121-pSPRY2 = complex of p-S112,S121-SPRY2, PP2A (A:C)
  p-S112,S121-SPRY2: with O-phospho-L-serine at 112, O-phospho-L-serine at 121
Evidence (PubMed): 15564375, 15637081, 16479008, 12815057
Leads to: step 7, step 4

Reaction 4: SPRY2 binds CBL
Reaction: PP2A(A:C):Y55/Y227-pSPRY2 [plasma membrane] + CBL [cytosol] -> Y55/Y227-pSPRY2:CBL [plasma membrane] + PP2A (A:C) [cytosol]
The N terminal TKB domain of CBL binds to the phospho-tyrosine 55 of SPRY2, targeting SPRY2 for degradation by the 26S proteasome. Y55 is also a binding site for PP2A, which dephosphorylates numerous serine and threonine residues on SPRY2, allowing a conformational change that may promote a SPRY2:GRB2 interaction and limit the extent of MAPK activation following FGF stimulation.
Where:
  Y55/Y227-pSPRY2:CBL = complex of CBL, p-Y55,Y227-SPRY2
Evidence (PubMed): 12593796, 11053437, 12815057
Leads to: step 5

Reaction 5: Phosphorylated SPRY2 is ubiquitinated by CBL
Reaction: Y55/Y227-pSPRY2:CBL [plasma membrane] + ubiquitin [cytosol] -> Ub:Y55/Y227-pSPRY2:CBL [plasma membrane]
Catalyst: Y55/Y227-pSPRY2:CBL [plasma membrane], ubiquitin protein ligase activity (active unit: CBL) (EC 2.3.2.-)
In humans, the phosphorylated adaptor protein Sprouty2 is ubiquitinated by the E3 ubiquitin ligase CBL, marking it for degradation by the 26S proteasome.
Where:
  ubiquitin = any of RPS27A(1-76), UBA52(1-76), UBB(1-76), UBB(77-152), UBB(153-228), UBC(1-76), UBC(77-152), UBC(153-228), UBC(229-304), UBC(305-380), UBC(381-456), UBC(457-532), UBC(533-608), UBC(609-684)
  Ub:Y55/Y227-pSPRY2:CBL = complex of CBL, p-Y55,Y227-SPRY2, ubiquitin
Evidence (PubMed): 12593795, 12593796
Leads to: step 6

Reaction 6: CBL dissociates from ubiquitinated p-SPRY2
Reaction: Ub:Y55/Y227-pSPRY2:CBL [plasma membrane] -> CBL [cytosol] + Ub-(Y55/Y227)p-SPRY2 [plasma membrane]
After ubiquitination, CBL dissociates from SPRY2
Where:
  Ub-(Y55/Y227)p-SPRY2 = complex of p-Y55,Y227-SPRY2, ubiquitin
Evidence (PubMed): 12593795, 12593796

Reaction 7: SPRY2 binds GRB2
Reaction: PP2A(A:C):Y55/Y227-pSPRY2 [plasma membrane] + GRB2-1 [cytosol] -> PPA2A (A:C):Y55/Y227 p-SPRY2:GRB2 [plasma membrane]
Some evidence suggests that SPRY2 may exert its negative effect by binding to GRB2 and competing with the GRB2:SOS1 interaction that is required for MAPK activation. SPRY2 phosphorylation at Y55 is stimulated in response to both FGF and EGF, and is required for SPRY2 to act as a negative regulator of FGF signaling. Y55 is not thought to be a GRB2 binding site, however. Instead, phosphorylation at Y55 is thought to cause a conformational change in SPRY2 that reveals a cryptic PXXPXPR GRB2-docking site in the C-terminal of SPRY2.
SPRY2 has also been shown to be phosphorylated at multiple tyrosine residues in its C-terminal in response to FGF, but not EGF, stimulation. This phosphorylation, in particular at residue 227, is thought to augment the ability of SPRY2 to inhibit FGF signaling through the MAPK cascade, although the mechanism remains to be elucidated.
Where:
  PPA2A (A:C):Y55/Y227 p-SPRY2:GRB2 = complex of PP2A(A:C):Y55/Y227-pSPRY2, GRB2-1
Evidence (PubMed): 15637081, 16893902
Leads to: step 8

Reaction 8: PPTN11 dephosphorylates SPRY2
Reaction: PPA2A (A:C):Y55/Y227 p-SPRY2:GRB2 [plasma membrane] -> PP2A(A:C):Y55/Y227-pSPRY2 [plasma membrane] + GRB2-1 [cytosol]
Catalyst: PTPN11 [cytosol], protein tyrosine phosphatase activity (EC 3.1.3.48)
PPTN11 (also known as SHP2) may exert its positive effects on MAPK activation in response to FGF stimulation by catalyzing the dephosphorylation of tyrosine resides on SPRY2. This dephosphorylation promotes dissociation of the GRB2/SPRY2 complex and as a consequence stimulates GRB2 association with the activated receptor, leading to sustained MAPK signaling.
Evidence (PubMed): 15031289, 17993263

Reaction 9: SPRY2 is phosphorylated by phosphorylated MNK1
Reaction: PP2A(A:C):SPRY2 [plasma membrane] + 2 ATP [cytosol] -> PP2A(A:C):S112/S121-pSPRY2 [plasma membrane] + 2 ADP [cytosol]
Catalyst: p-T250,T255,T385,S437-MKNK1 [cytosol], protein serine/threonine kinase activity (EC 2.7.11.-)
In humans, the phosphorylated MNK1 kinase phosphorylates the adaptor protein Sprouty2 on Ser112 and Ser121, and also at some other serine and threonine residues. MNK1 appears not to form a complex with Sprouty2. Some of these (including the two main sites mentioned above) conform to the serine-containing consensus sites for phosphorylation by MNK1 kinase (K/R-X-X-S, R-X-S). It appears that serine phosphorylation is required to protect Sprouty2 from degradation.
In the absence of serine phosphorylation, phosphorylation of Tyr55 and subsequent binding to E3 ubiquitin ligase, CBL, is enhanced. Serine phosphorylation of Sprouty2 appears to stabilise the protein by interfering with its potential phosphorylation of Tyr55 (Sprouty2 appears to be a poor substrate for c-Src kinase) in response to growth factor stimulation.
Where:
  p-T250,T255,T385,S437-MKNK1: with O-phospho-L-threonine at 250, O-phospho-L-threonine at 255, O-phospho-L-threonine at 385, O-phospho-L-serine at 437
Evidence (PubMed): 19690147, 16479008

Reaction 10: SPRY2 is serine phosphorylated in response to MAPK activation
Reaction: SPRY2:B-RAF -> S110/S120 p-SPRY2:B-RAF
Compartment: cytosol
Activators (+): p-ERK dimer
Some evidence suggests that SPRY2 can exert its negative role on FGF signaling at the level of RAF activation. Hypophosphorylated SPRY2 binds to inactive B-RAF, preventing it from activating ERK signaling. MAPK activation results in phosphorylation of SPRY2 on six serine residues (S7, S42, S111, S120, S140 and S167), and inhibits B-RAF binding. Phosphorylation of serine residues 111 and 120 on SPRY2 requires MAPK activation, however the identity of the phosphorylating kinase has not been established. Phosphorylation at these two site (S111 and S120) directly affects B-RAF binding while the remaining four sites appear to contribute indirectly. Oncogenic forms of B-RAF such as B-RAF V600E, which adopt active kinase conformations, do not associate with SPRY2, regardless of its phosphorylation status. This suggests that two mechanisms affect the SPRY2:B-RAF interaction: SPRY2 phosphorylation and B-RAF conformation.
Where:
  SPRY2:B-RAF = complex of BRAF, SPRY2
  S110/S120 p-SPRY2:B-RAF = complex of p-S110,S120-SPRY2, BRAF
  p-S110,S120-SPRY2: with O-phospho-L-serine at 110, O-phospho-L-serine at 120
  p-ERK dimer = any of phospho-ERK-1 dimer, p-T185,Y187 MAPK1 dimer
  phospho-ERK-1 dimer = complex of 2 p-T202,Y204-MAPK3
  p-T202,Y204-MAPK3: with O-phospho-L-threonine at 202, O4'-phospho-L-tyrosine at 204
  p-T185,Y187 MAPK1 dimer = complex of 2 p-T185,Y187-MAPK1
  p-T185,Y187-MAPK1: with O-phospho-L-threonine at 185, O4'-phospho-L-tyrosine at 187
Evidence (PubMed): 19690147, 11698404
Leads to: step 11

Reaction 11: B-RAF dissociates from S110/S120 p-SPRY2
Reaction: S110/S120 p-SPRY2:B-RAF -> p-S110,S120-SPRY2 + BRAF
Compartment: cytosol
MAPK-dependent serine phosphorylation of SPRY2 disrupts complex formation with B-RAF.
Evidence (PubMed): 19690147

Participating genes (16): BRAF, CBL, GRB2, MAPK1, MAPK3, MKNK1, PPP2CA, PPP2CB, PPP2R1A, PTPN11, RPS27A, SPRY2, SRC, UBA52, UBB, UBC